ASXL2: innate immunity interactions
Curated in InnateDB. Organism: Homo sapiens.

APP physically associates with ASXL2 (physical association). protein array, PMID 21832049